NtrC regulon
Alteromonas macleodii 'Deep ecotype', RegPrecise 3

Biological process: Nitrogen assimilation
Effector: Phosphorylated NtrB, signal histidine kinase
Regulator family: Fis
Regulator locus tag: MADE_01588
Regulog: NtrC - Alteromonadales
Regulator type: Transcription factor
Regulation mode: activator (repressor)
Size: 5 genes in 3 operons
Method: comparative genomics reconstruction; positions are relative to the first gene's start codon

Regulated operons:
Operon ntrB-ntrC
  Site: TGCACAATAATGGTGCA at -33 (score 5.6)
  ntrB (MADE_01589): Nitrogen regulation protein NR(II) (EC 2.7.3.-)
  ntrC (MADE_01588): Nitrogen regulation protein NR(I), Fis family
Operon glnK-amtB
  Site: TGCACCATTGTTGTGCA at -162 (score 5.3)
  glnK (MADE_00479): Nitrogen regulatory protein P-II
  amtB (MADE_00480): Ammonium transporter
Operon glnA
  Site: TGCACATTTTTGGTGCA at -162 (score 5.5)
  glnA (MADE_01591): Glutamine synthetase type I (EC 6.3.1.2)
